Text mining of the figure suggests these Homo sapiens genes: CD28, APC, PROC, CTLA4, TRBV20OR9-2, TRA, TRB, TRD, TRG, HLA-C, P4HB, PADI1, PDIA2, PRIM1

Caption: The role of immune checkpoint inhibitors in the treatment of AML. A The expression of CD80/86 on antigen-presenting cells (APCs) engages with CTLA-4 and its analogous receptor CD28, while PDL-1 interacts with its counterpart PD-1 located on the surface of activated T cells, respectively. These interactions result in the inhibition of T-cell proliferation, activation, or the secretion of cytokines, which frequently engage with their respective receptors and ligands. B Immune checkpoint inhibitors that target various molecular entities, such as PD-1 (Nivolumab, Pembrolizumab, Camrelizumab, Tislelizumab), PD-L1 (Atezolizumab, Durvalumab), and CTLA-4 (Ipilimumab, Tremelimumab), have garnered significant attention. The inhibition of the PD-1/PD-L1 axis or the CTLA-4/CD80/CD86 pathway engenders T-cell dysfunction, whereby such interactions culminate in the modulation of T-cell activities and the secretion of cytokines, ultimately resulting in the suppression of tumor cell proliferation
Paper: The AML immune paradox: decoding escape pathways and pioneering checkpoint, vaccine, and combination strategies. Hamed Soleimani Samarkhazan, et al. Clin Exp Med. 2025 Jul 9;25(1). PMC12241215, F1
Pathway figure: Immune checkpoint inhibitors in the treatment of AML
